Pathway: dTTP biosynthesis
Organism: Geobacillus sp. (strain WCH70)

Class: Pyrimidine metabolism

Member: Thymidylate synthase, gene thyA (GWCH70_1581), UniProt C5DAR2, EC 2.1.1.45
  dUMP + (6R)-5,10-methylene-5,6,7,8-tetrahydrofolate = 7,8-dihydrofolate + dTMP [RHEA:12104]
  Location: Cytoplasm
  Function: Catalyzes the reductive methylation of 2'-deoxyuridine-5'-monophosphate (dUMP) to 2'-deoxythymidine-5'-monophosphate (dTMP) while utilizing 5,10-methylenetetrahydrofolate (mTHF) as the methyl donor and reductant in the reaction, yielding dihydrofolate (DHF) as a by-product. This enzymatic reaction provides an intracellular de novo source of dTMP, an essential precursor for DNA biosynthesis.
  Evidence for the pathway: by sequence model
